RHEA:35983: 1-hexadecanoyl-sn-glycero-3-phosphocholine + hexadecanoyl-CoA = 1,2-dihexadecanoyl-sn-glycero-3-phosphocholine + CoA

Left side:
- 1-hexadecanoyl-sn-glycero-3-phosphocholine: CHEBI:72998; formula C24H50NO7P, charge 0; SMILES CCCCCCCCCCCCCCCC(=O)OC[C@@H](O)COP(=O)([O-])OCC[N+](C)(C)C
- hexadecanoyl-CoA [palmitoyl-CoA(4−)]: CHEBI:57379; formula C37H62N7O17P3S, charge -4; SMILES CCCCCCCCCCCCCCCC(=O)SCCNC(=O)CCNC(=O)[C@H](O)C(C)(C)COP(=O)([O-])OP(=O)([O-])OC[C@H]1O[C@@H](n2cnc3c(N)ncnc32)[C@H](O)[C@@H]1OP(=O)([O-])[O-]
Right side:
- 1,2-dihexadecanoyl-sn-glycero-3-phosphocholine: CHEBI:72999; formula C40H80NO8P, charge 0; SMILES CCCCCCCCCCCCCCCC(=O)OC[C@H](COP(=O)([O-])OCC[N+](C)(C)C)OC(=O)CCCCCCCCCCCCCCC
- CoA [coenzyme A(4−)]: CHEBI:57287; formula C21H32N7O16P3S, charge -4; SMILES CC(C)(COP(=O)([O-])OP(=O)([O-])OC[C@H]1O[C@@H](n2cnc3c(N)ncnc32)[C@H](O)[C@@H]1OP(=O)([O-])[O-])[C@@H](O)C(=O)NCCC(=O)NCCS
Reaction SMILES (left to right): CCCCCCCCCCCCCCCC(=O)OC[C@@H](O)COP(=O)([O-])OCC[N+](C)(C)C.CCCCCCCCCCCCCCCC(=O)SCCNC(=O)CCNC(=O)[C@H](O)C(C)(C)COP(=O)([O-])OP(=O)([O-])OC[C@H]1O[C@@H](N2C=NC3=C2N=CN=C3N)[C@H](O)[C@@H]1OP(=O)([O-])[O-]>>CCCCCCCCCCCCCCCC(=O)OC[C@H](COP(=O)([O-])OCC[N+](C)(C)C)OC(=O)CCCCCCCCCCCCCCC.CC(C)(COP(=O)([O-])OP(=O)([O-])OC[C@H]1O[C@@H](N2C=NC3=C2N=CN=C3N)[C@H](O)[C@@H]1OP(=O)([O-])[O-])[C@@H](O)C(=O)NCCC(=O)NCCS
Status: approved, chemically balanced.
Gene Ontology function: GO:0047184 1-acylglycerophosphocholine O-acyltransferase activity
Specific form of: a 1-acyl-sn-glycero-3-phosphocholine + hexadecanoyl-CoA = 1-acyl-2-hexadecanoyl-sn-glycero-3-phosphocholine + CoA (RHEA:37803)

Enzymes curated in Swiss-Prot (17 proteins, 10 organisms):
- Homo sapiens (Human): PRDX6, Peroxiredoxin-6 (P30041; physiological direction left-to-right; experimental; PMID:26830860); LPCAT3, Lysophospholipid acyltransferase 5 (Q6P1A2; physiological direction left-to-right; experimental; PMID:18195019); LPCAT1, Lysophosphatidylcholine acyltransferase 1 (Q8NF37; physiological direction left-to-right; by similarity)
- Mus musculus (Mouse): Prdx6, Peroxiredoxin-6 (O08709; physiological direction left-to-right; by similarity); Lpcat1, Lysophosphatidylcholine acyltransferase 1 (Q3TFD2; physiological direction left-to-right; experimental; PMID:16704971, PMID:18285344); Lpcat3, Lysophospholipid acyltransferase 5 (Q91V01; physiological direction left-to-right; by similarity)
- Bos taurus (Bovine): PRDX6, Peroxiredoxin-6 (O77834; physiological direction left-to-right; by similarity); LPCAT3, Lysophospholipid acyltransferase 5 (Q3SZL3; physiological direction left-to-right; by similarity)
- Danio rerio (Zebrafish) (Brachydanio rerio): lpcat1, Lysophosphatidylcholine acyltransferase 1 (Q1LWG4; physiological direction left-to-right; by similarity)
- Gallus gallus (Chicken): PRDX6, Peroxiredoxin-6 (Q5ZJF4; physiological direction left-to-right; by similarity)
- Macaca fascicularis (Crab-eating macaque) (Cynomolgus monkey): PRDX6, Peroxiredoxin-6 (Q2PFL9; physiological direction left-to-right; by similarity)
- Mesocricetus auratus (Golden hamster): PRDX6, Peroxiredoxin-6 (P86215; physiological direction left-to-right; by similarity)
- Pongo abelii (Sumatran orangutan) (Pongo pygmaeus abelii): PRDX6, Peroxiredoxin-6 (Q5R7E0; physiological direction left-to-right; by similarity)
- Rattus norvegicus (Rat): Prdx6, Peroxiredoxin-6 (O35244; physiological direction left-to-right; by similarity); Lpcat1, Lysophosphatidylcholine acyltransferase 1 (Q1HAQ0; physiological direction left-to-right; by similarity); Lpcat3, Lysophospholipid acyltransferase 5 (Q5FVN0; physiological direction left-to-right; by similarity)
- Sus scrofa (Pig): PRDX6, Peroxiredoxin-6 (Q9TSX9; physiological direction left-to-right; by similarity)

Literature: PMID:18195019, PMID:16704971, PMID:18285344, PMID:26830860
